VDAC3 (Homo sapiens): relations recorded in Comparative Toxicogenomics Database
Gene-to-gene relations here were derived automatically, often by joining two papers through a shared chemical. They need not mean that one gene acts on the other.

VDAC3 has its expression controlled by FGF2 [PMID 37664457]; INS [PMID 28628672].
VDAC3 has its state changed by AQP7 [PMID 11972053, 32406909]; AQP9 [PMID 11972053, 19341753, 32406909]; AS3MT [PMID 28537708, 32406909]; CTSL [PMID 23968587, 32406909]; GSTO1 [PMID 16930657, 32406909]; OGA; PNP [PMID 12928150, 19248796, 32406909]; SLCO1B1 [PMID 16479312, 32406909].
VDAC3 is affected by 3-isobutyl-1-methyl-7H-xanthine [PMID 28628672]; Bisphenol B [PMID 34186270]; FR900359 [PMID 37730182]; N-methyl-4-phenylpyridinium [PMID 24675778, 24806433]; Resveratrol [PMID 23557933]; arsenite(3-) [PMID 32406909]; atrazine [PMID 22378314]; benzo[a]pyrene [PMID 27901495]; bisphenol A [PMID 34186270, 37567409]; bisphenol F [PMID 28628672, 34186270]; cadmium atom [PMID 35301059]; chloropicrin [PMID 26352163]; cisplatin [PMID 27392435]; cyclosporin A [PMID 25562108]; dexamethasone [PMID 28628672]; dicrotophos [PMID 28302478]; doxorubicin [PMID 29803840]; enzyme inhibitor [PMID 23301498]; erastin [PMID 17568748]; geldanamycin [PMID 30166341]; indometacin [PMID 28628672]; ivermectin [PMID 32959892]; methotrexate [PMID 24449571]; paracetamol [PMID 22230336, 25704631]; piroxicam [PMID 21858171].
VDAC3 is affected by ribonucleotide; sunitinib [PMID 31533062]; thapsigargin [PMID 22378314]; tunicamycin [PMID 22378314]; valproic acid [PMID 23179753, 25979313]; vorinostat [PMID 27188386].
VDAC3 is in a complex with G3BP1.